Pathway figure: Jellyfish extract induces apoptotic cell death through the p38 pathway and cell cycle arrest in chronic myelogenous leukemia K562 cells
Paper: Jellyfish extract induces apoptotic cell death through the p38 pathway and cell cycle arrest in chronic myelogenous leukemia K562 cells. Sun-Hyung Ha, et al. PeerJ. 2017;5:e2895. PMC5251936, F7

Caption: Note that small colorful dots, blue lighting, black arrows and black hammer-head line represent the Jellyfish hexane extract, Jellyfish hexane extract-induced stimulus, direct reactions and each inhibiting reaction, respectively.
